Equation: D-glyceraldehyde 3-phosphate + NAD(+) + H2O = (2R)-3-phosphoglycerate + NADH + 2 H(+)
Left side:
- D-glyceraldehyde 3-phosphate [D-glyceraldehyde 3-phosphate(2−)]: CHEBI:59776; formula C3H5O6P, charge -2; SMILES O=C[C@H](O)COP(=O)([O-])[O-]
- NAD(+) [NAD(1−)]: CHEBI:57540; formula C21H26N7O14P2, charge -1; SMILES NC(=O)c1ccc[n+]([C@@H]2O[C@H](COP(=O)([O-])OP(=O)([O-])OC[C@H]3O[C@@H](n4cnc5c(N)ncnc54)[C@H](O)[C@@H]3O)[C@@H](O)[C@H]2O)c1
- H2O [water]: CHEBI:15377; formula H2O, charge 0; SMILES O
Right side:
- (2R)-3-phosphoglycerate [3-phosphonato-D-glycerate(3−)]: CHEBI:58272; formula C3H4O7P, charge -3; SMILES O=C([O-])[C@H](O)COP(=O)([O-])[O-]
- NADH [NADH(2−)]: CHEBI:57945; formula C21H27N7O14P2, charge -2; SMILES NC(=O)C1=CN([C@@H]2O[C@H](COP(=O)([O-])OP(=O)([O-])OC[C@H]3O[C@@H](n4cnc5c(N)ncnc54)[C@H](O)[C@@H]3O)[C@@H](O)[C@H]2O)C=CC1
- 2 x H(+) [hydron]: CHEBI:15378; formula H, charge 1; SMILES [H+]
Reaction SMILES (left to right): [H]C(=O)[C@H](O)COP(=O)([O-])[O-].NC(=O)C1=CC=C[N+]([C@@H]2O[C@H](COP(=O)([O-])OP(=O)([O-])OC[C@H]3O[C@@H](N4C=NC5=C4N=CN=C5N)[C@H](O)[C@@H]3O)[C@@H](O)[C@H]2O)=C1.[H]O[H]>>O=C([O-])[C@H](O)COP(=O)([O-])[O-].NC(=O)C1=CN([C@@H]2O[C@H](COP(=O)([O-])OP(=O)([O-])OC[C@H]3O[C@@H](N4C=NC5=C4N=CN=C5N)[C@H](O)[C@@H]3O)[C@@H](O)[C@H]2O)C=CC1.[H+].[H+]
Status: approved, chemically balanced.
Specific form of: an aldehyde + NAD(+) + H2O = a carboxylate + NADH + 2 H(+) (RHEA:16185)

Enzymes curated in Swiss-Prot (2 proteins, 2 organisms):
- Saccharolobus solfataricus (strain ATCC 35092 / DSM 1617 / JCM 11322 / P2) (Sulfolobus solfataricus): gapN-3 (Q97U30; experimental; PMID:15869466)
- Thermoproteus tenax: gapN (O57693; experimental; PMID:3121324, PMID:9497334)

Literature: PMID:11354453, PMID:9497334, PMID:3121324, PMID:15869466, PMID:11842090

Enzyme classification: EC 1.2.1.90, glyceraldehyde-3-phosphate dehydrogenase [NAD(P)(+)]
Gene Ontology function: GO:0043878 glyceraldehyde-3-phosphate dehydrogenase (NAD+) (non-phosphorylating) activity
Cross-references: MetaCyc RXN-15754; MetaCyc RXN-3443; KEGG R10860
Rhea entry RHEA:42760.
